MNXR158356: HMR 0587

Reaction: Cardiolipin (MNXM731145) [side 1] = Cardiolipin (MNXM731145) [side 2]
Mass and charge balanced. Transport between compartments.
Compounds:
- Cardiolipin (MNXM731145; keggC:C05980), C13H18O17P2*4, charge 0, SMILES [*]C(=O)OC[C@H](COP(=O)(O)OCC(O)COP(=O)(O)OC[C@@H](COC([*])=O)OC([*])=O)OC([*])=O

The same reaction in each source database:
- BiGG HMR_0587 (HMR 0587): Cardiolipin (homo sapiens) [mitochondrion] = Cardiolipin (homo sapiens) [cytosol]
